Automatic matches of the figure's words to Homo sapiens gene names (unchecked): ATG7, MTOR, ULK1, ATG5, ATG13

Caption: Pulmonary arterial hypertension and autophagy pathway. GLP-1 regulates the level of autophagy via atg-5/atg-7/beclin-1-dependent pathways, and further participates in pulmonary vascular remodeling. Hypoxia affects the nucleation and elongation of autophagy by changing the expression levels of NF-κB and LC3, involved in the formation of PAH.GLP-1, glucagon-like peptide-1; NF-κB, nuclear factor-kappaB; PAH, pulmonary arterial hypertension.
Paper: Autophagy and pulmonary disease. Shi-xia Liao, et al. Ther Adv Respir Dis. 2019 Jan-Dec;13:1753466619890538. PMC6887802, Figure 6
Pathway figure: Pulmonary arterial hypertension and autophagy pathway
